Organism: Cupriavidus metallidurans (strain ATCC 43123 / DSM 2839 / NBRC 102507 / CH34) (Ralstonia metallidurans)

Member: Phosphate acyltransferase, gene plsX (Rmet_2431), UniProt Q1LKL8, EC 2.3.1.274
  a fatty acyl-[ACP] + phosphate = an acyl phosphate + holo-[ACP] [RHEA:42292]
  Location: Cytoplasm
  Function: Catalyzes the reversible formation of acyl-phosphate (acyl-PO(4)) from acyl-[acyl-carrier-protein] (acyl-ACP). This enzyme utilizes acyl-ACP as fatty acyl donor, but not acyl-CoA.
  Evidence for the pathway: by sequence model
Member: Glycerol-3-phosphate acyltransferase, gene plsY (Rmet_0517), UniProt Q1LR23, EC 2.3.1.275
  an acyl phosphate + sn-glycerol 3-phosphate = a 1-acyl-sn-glycero-3-phosphate + phosphate [RHEA:34075]
  Location: Cell inner membrane; Multi-pass membrane protein
  Evidence for the pathway: by sequence model

Pathway: phospholipid metabolism (lipid metabolism) in Cupriavidus metallidurans (strain ATCC 43123 / DSM 2839 / NBRC 102507 / CH34) (Ralstonia metallidurans).
